MNXR194820: (S)-hydroxynitrile lyase

Reaction: cyanide (MNXM1107738) + 3,5-Dimethoxybenzaldehyde (MNXM741806) = (2S)-Hydroxy-(3,5-dimethoxyphenyl)acetonitrile (MNXM1137218)
Not balanced or not checked.
Compounds:
- cyanide (MNXM1107738; chebi:17514), CN, charge -1, SMILES [C-]#N
- 3,5-Dimethoxybenzaldehyde (MNXM741806; chebi:173755), C9H10O3, charge 0, SMILES COC1=CC(C=O)=CC(OC)=C1
- (2S)-Hydroxy-(3,5-dimethoxyphenyl)acetonitrile (MNXM1137218; sabiorkM:31471)
EC numbers: 4.1.2.47 ((S)-hydroxynitrile lyase)

The same reaction in each source database:
- SABIO-RK 15360: Cyanide + 3,5-Dimethoxybenzaldehyde = (2S)-Hydroxy-(3,5-dimethoxyphenyl)acetonitrile
